GRAP2 (Homo sapiens): relations recorded in Comparative Toxicogenomics Database
This database curates links between chemicals and genes. Its gene-to-gene pairs are inferred by rule, often only because both genes are linked to the same chemical, so the cited papers may not show a direct effect.

GRAP2 has its expression controlled by TGFB1 [PMID 30165855].
GRAP2 is affected by (-)-demecolcine [PMID 23649840]; 17beta-estradiol [PMID 30165855]; Aflatoxin B2 alpha [PMID 30157460]; CGP 52608 [PMID 28238834]; Lasiocarpine [PMID 32234424]; S-(1,2-dichlorovinyl)-L-cysteine [PMID 35811015]; Vincristine [PMID 23649840]; aflatoxin B1 [PMID 30157460]; benzo[a]pyrene [PMID 30157460]; benzo[e]pyrene [PMID 30157460]; crocidolite asbestos [PMID 17331233]; dexamethasone [PMID 12782123]; diuron [PMID 35967413]; ethyl methanesulfonate [PMID 23649840]; formaldehyde [PMID 23649840]; lipopolysaccharide [PMID 35811015]; methapyrilene [PMID 30157460]; methyl methanesulfonate [PMID 23649840]; triclosan [PMID 30510588].
GRAP2 is in a complex with RORA.